Organism: Homo sapiens

Complexes listed under this subunit:
1. [this subunit] x2 [PDB; PDB:1pq2, PDB:2nnh]

Subunit: CYP2C8